Causal activity model. Organism: Saccharomyces cerevisiae S288C.

1. activity of CPX-1872 [PMID 33278361]
   is causally upstream of or within step 2 (negative regulation of DNA-templated transcription) [PMID 33278361]

2. negative regulation of DNA-templated transcription
   occurs in: chromatin [PMID 33278361]

3. activity of CPX-1872 [PMID 33278361]
   is causally upstream of or within step 4 (chromosome organization) [PMID 33278361]

4. chromosome organization
   occurs in: nucleus [PMID 33278361]

Gene products: CPX-1872

Model: enabled by CPX-1872 Scer